SNHG26 (Homo sapiens): relations recorded in Comparative Toxicogenomics Database

SNHG26 is affected by aristolochic acid A [PMID 33212167].